Regulon: uxuR regulon
Organism: Escherichia coli str. K-12 substr. MG1655
Source: Abasy Atlas
Regulator gene: b4324, DNA-binding transcriptional repressor UxuR

Repressed targets (9):
- uxuB (b4323), D-mannonate oxidoreductase: strong evidence
- lgoR (b4357), predicted DNA-binding transcriptional regulator: strong evidence
- uxuA (b4322), D-mannonate dehydratase: strong evidence
- exuR (b3094), ExuR DNA-binding transcriptional repressor: strong evidence
- uidB (b1616), glucuronide:H+ symporter: weak evidence
- uidC (b1615), membrane-associated protein: weak evidence
- uxuR (b4324), UxuR DNA-binding transcriptional repressor: weak evidence
- uidA (b1617), β-D-glucuronidase: weak evidence
- gntP (b4321), gluconate / fructuronate  transporter GntP: strong evidence
